Organism: Halalkalibacterium halodurans (strain ATCC BAA-125 / DSM 18197 / FERM 7344 / JCM 9153 / C-125) (Bacillus halodurans)

Member: Aminopyrimidine aminohydrolase, gene tenA (BH2679), UniProt Q9K9G8, EC 3.5.99.2
  4-amino-5-aminomethyl-2-methylpyrimidine + H2O = 4-amino-5-hydroxymethyl-2-methylpyrimidine + NH4(+) [RHEA:31799] PMID:17618314
  thiamine + H2O = 5-(2-hydroxyethyl)-4-methylthiazole + 4-amino-5-hydroxymethyl-2-methylpyrimidine + H(+) [RHEA:17509]
  Function: Catalyzes an amino-pyrimidine hydrolysis reaction at the C5' of the pyrimidine moiety of thiamine compounds, a reaction that is part of a thiamine salvage pathway. Thus, catalyzes the conversion of 4-amino-5-aminomethyl-2-methylpyrimidine to 4-amino-5-hydroxymethyl-2-methylpyrimidine (HMP). To a lesser extent, is also able to catalyze the hydrolytic cleavage of thiamine; however, this thiaminase activity is unlikely to be physiologically relevant. Therefore, is involved in the regeneration of the thiamine pyrimidine from thiamine degraded products present in the environment, rather than in thiamine degradation.
  Evidence for the pathway: experimental (PMID:17618314)
Member: Phosphomethylpyrimidine synthase, gene thiC (BH1933), UniProt Q9KBJ4, EC 4.1.99.17
  5-amino-1-(5-phospho-beta-D-ribosyl)imidazole + S-adenosyl-L-methionine = 4-amino-2-methyl-5-(phosphooxymethyl)pyrimidine + CO + 5'-deoxyadenosine + formate + L-methionine + 3 H(+) [RHEA:24840]
  Cofactors: [4Fe-4S] cluster
  Evidence for the pathway: by sequence model
Member: Thiazole synthase, gene thiG (BH1433), UniProt Q9KCY6, EC 2.8.1.10
  [ThiS sulfur-carrier protein]-C-terminal-Gly-aminoethanethioate + 2-iminoacetate + 1-deoxy-D-xylulose 5-phosphate = [ThiS sulfur-carrier protein]-C-terminal Gly-Gly + 2-[(2R,5Z)-2-carboxy-4-methylthiazol-5(2H)-ylidene]ethyl phosphate + 2 H2O + H(+) [RHEA:26297]
  Location: Cytoplasm
  Function: Catalyzes the rearrangement of 1-deoxy-D-xylulose 5-phosphate (DXP) to produce the thiazole phosphate moiety of thiamine. Sulfur is provided by the thiocarboxylate moiety of the carrier protein ThiS. In vitro, sulfur can be provided by H(2)S.
  Evidence for the pathway: by sequence model
Member: Probable tRNA sulfurtransferase, gene thiI (BH3203), UniProt Q9K804, EC 2.8.1.4
  [ThiI sulfur-carrier protein]-S-sulfanyl-L-cysteine + a uridine in tRNA + 2 reduced [2Fe-2S]-[ferredoxin] + ATP + H(+) = [ThiI sulfur-carrier protein]-L-cysteine + a 4-thiouridine in tRNA + 2 oxidized [2Fe-2S]-[ferredoxin] + AMP + diphosphate [RHEA:24176]
  [ThiS sulfur-carrier protein]-C-terminal Gly-Gly-AMP + S-sulfanyl-L-cysteinyl-[cysteine desulfurase] + AH2 = [ThiS sulfur-carrier protein]-C-terminal-Gly-aminoethanethioate + L-cysteinyl-[cysteine desulfurase] + A + AMP + 2 H(+) [RHEA:43340]
  Location: Cytoplasm
  Evidence for the pathway: by sequence model
Member: Formylaminopyrimidine transport permease protein ThiX, gene thiX (BH2681), UniProt Q9K9G6
  Location: Cell membrane; Multi-pass membrane protein
  Function: Participates in a thiamine pyrimidine salvage pathway as part of the ABC transporter complex ThiXYZ involved in the import of thiamine degradation products such as the formylaminopyrimidine N-formyl-4-amino-5-aminomethyl-2-methylpyrimidine (FAMP). Is probably responsible for the translocation of the substrate across the membrane.
  Evidence for the pathway: curator inference (PMID:17618314)
Member: Formylaminopyrimidine-binding protein, gene thiY (BH2682), UniProt Q9K9G5
  Location: Cell membrane; Lipid-anchor
  Function: Participates in a thiamine pyrimidine salvage pathway as part of the ABC transporter complex ThiXYZ involved in the import of thiamine degradation products. Binds the formylaminopyrimidine N-formyl-4-amino-5-aminomethyl-2-methylpyrimidine (FAMP). Does not bind thiamine.
  Evidence for the pathway: curator inference (PMID:17618314)
Member: Formylaminopyrimidine import ATP-binding protein ThiZ, gene thiZ (BH2680), UniProt Q9K9G7, EC 7.6.2.-
  Location: Cell membrane; Peripheral membrane protein
  Function: Participates in a thiamine pyrimidine salvage pathway as part of the ABC transporter complex ThiXYZ involved in the import of thiamine degradation products such as the formylaminopyrimidine N-formyl-4-amino-5-aminomethyl-2-methylpyrimidine (FAMP). Is likely responsible for energy coupling to the transport system.
  Evidence for the pathway: curator inference (PMID:17618314)
Member: N-formyl-4-amino-5-aminomethyl-2-methylpyrimidine deformylase, gene ylmB (BH2678), UniProt Q9K9G9, EC 3.5.1.-
  N-formyl-4-amino-5-aminomethyl-2-methylpyrimidine + H2O = 4-amino-5-aminomethyl-2-methylpyrimidine + formate [RHEA:46212] PMID:17618314
  Cofactors: Zn(2+), Co(2+)
  Function: Catalyzes the deformylation of the formylaminopyrimidine N-formyl-4-amino-5-aminomethyl-2-methylpyrimidine (FAMP) to give the corresponding aminopyrimidine.
  Evidence for the pathway: experimental (PMID:17618314)

Sub-pathway: 4-methyl-5-(2-phosphoethyl)-thiazole from 5-(2-hydroxyethyl)-4-methylthiazole
Step 1 of 1: Hydroxyethylthiazole kinase, gene thiM (BH3349), UniProt Q9K7L2, EC 2.7.1.50
  5-(2-hydroxyethyl)-4-methylthiazole + ATP = 4-methyl-5-(2-phosphooxyethyl)-thiazole + ADP + H(+) [RHEA:24212]
  Cofactors: Mg(2+)
  Evidence for the pathway: by sequence model

Sub-pathway: thiamine phosphate from 4-amino-2-methyl-5-diphosphomethylpyrimidine and 4-methyl-5-(2-phosphoethyl)-thiazole
Step 1 of 1: Thiamine-phosphate synthase, gene thiE (BH1431), UniProt Q9KCY8, EC 2.5.1.3
  2-[(2R,5Z)-2-carboxy-4-methylthiazol-5(2H)-ylidene]ethyl phosphate + 4-amino-2-methyl-5-(diphosphooxymethyl)pyrimidine + 2 H(+) = thiamine phosphate + CO2 + diphosphate [RHEA:47844]
  2-(2-carboxy-4-methylthiazol-5-yl)ethyl phosphate + 4-amino-2-methyl-5-(diphosphooxymethyl)pyrimidine + 2 H(+) = thiamine phosphate + CO2 + diphosphate [RHEA:47848]
  4-methyl-5-(2-phosphooxyethyl)-thiazole + 4-amino-2-methyl-5-(diphosphooxymethyl)pyrimidine + H(+) = thiamine phosphate + diphosphate [RHEA:22328]
  Cofactors: Mg(2+)
  Evidence for the pathway: by sequence model

Pathway: thiamine diphosphate biosynthesis (cofactor biosynthesis) in Halalkalibacterium halodurans (strain ATCC BAA-125 / DSM 18197 / FERM 7344 / JCM 9153 / C-125) (Bacillus halodurans).
